MetaCyc pathway: echinatin biosynthesis

7 reactions in ModelSEED biochemistry, ordered through shared intermediates.

1. rxn04411 | flavanone lyase (decyclizing) | Isoliquiritigenin => Liquiritigenin | EC 5.5.1.6
2. rxn04977 | liquiritigenin,NADPH:oxygen oxidoreductase (licodione-forming) | NADPH + O2 + Liquiritigenin => H2O + NADP + Licodione | EC 1.14.13.87
3. rxn02587 | S-Adenosyl-L-methionine:licodione 2'-O-methyltransferase | S-Adenosyl-L-methionine + Licodione <=> S-Adenosyl-homocysteine + H+ + 2'-O-Methyllicodione | EC 2.1.1.65
4. rxn21155 | RXN-10848.c | 4',4-dihydroxy-2-methoxychalcone => 2'-O-Methyllicodione
5. rxn17101 | liquiritigenin,NADPH:oxygen oxidoreductase (licodione-forming) | O2 + Liquiritigenin + NADH-P-OR-NOP <=> H2O + Licodione + NAD-P-OR-NOP | EC 1.14.13.87
6. rxn35622 | liquiritigenin,NADPH:oxygen oxidoreductase (licodione-forming) | NADH + O2 + Liquiritigenin => H2O + NAD + Licodione | EC 1.14.13.87
7. rxn46925 | unnamed reaction | O2 + Liquiritigenin + Reduced flavin <=> H2O + 2 H+ + Licodione + Flavin | EC 1.14.14.140

Classes: Flavonoid Biosynthesis; Phenylpropanoid Derivative Biosynthesis; Secondary Metabolite Biosynthesis